UMP biosynthesis via de novo pathway in Thermosipho melanesiensis (strain DSM 12029 / CIP 104789 / BI429)

Class: Pyrimidine metabolism

Sub-pathway: UMP from orotate
Step 1 of 2: Orotate phosphoribosyltransferase, gene pyrE (Tmel_0269), UniProt A6LJP2, EC 2.4.2.10
  orotidine 5'-phosphate + diphosphate = orotate + 5-phospho-alpha-D-ribose 1-diphosphate [RHEA:10380]
  Cofactors: Mg(2+)
  Function: Catalyzes the transfer of a ribosyl phosphate group from 5-phosphoribose 1-diphosphate to orotate, leading to the formation of orotidine monophosphate (OMP).
  Evidence for the pathway: by sequence model
